Sorbitol solution (USP)
KEGG drug D00096
Also called: D-Sorbitol (JP18); Sorbitol (NF)

Properties
  Formula: C6H14O6
  Exact mass: 182.0790
  Mol weight: 182.17

Efficacy
  Diagnostic aid (contrast adjunct), Laxative, Perfusate, Pharmaceutic aid (tablet excipient), Supplement (nutrient)

Classification
  Anatomical Therapeutic Chemical (ATC) classification > A ALIMENTARY TRACT AND METABOLISM > A06 DRUGS FOR CONSTIPATION > A06A DRUGS FOR CONSTIPATION > A06AD Osmotically acting laxatives > A06AD18 Sorbitol
  Anatomical Therapeutic Chemical (ATC) classification > A ALIMENTARY TRACT AND METABOLISM > A06 DRUGS FOR CONSTIPATION > A06A DRUGS FOR CONSTIPATION > A06AG Enemas > A06AG07 Sorbitol
  Anatomical Therapeutic Chemical (ATC) classification > B BLOOD AND BLOOD FORMING ORGANS > B05 BLOOD SUBSTITUTES AND PERFUSION SOLUTIONS > B05C IRRIGATING SOLUTIONS > B05CX Other irrigating solutions > B05CX02 Sorbitol
  Anatomical Therapeutic Chemical (ATC) classification > V VARIOUS > V04 DIAGNOSTIC AGENTS > V04C OTHER DIAGNOSTIC AGENTS > V04CC Tests for bile duct patency > V04CC01 Sorbitol
  Therapeutic category of drugs in Japan > 2  Agents affecting individual organs > 25  Urogenital and anal organ agents > 251  Urinary organ agents > 2519  Others
  Therapeutic category of drugs in Japan > 7  Agents not mainly for therapeutic purpose > 79  Other agents not mainly for therapeutic purpose > 799  Miscellaneous > 7990  Miscellaneous
  Risk category of Japanese OTC drugs > Third-class OTC drugs > Inorganic and organic chemicals > D-Sorbitol
  Drugs listed in the Japanese Pharmacopoeia > Chemicals

Comment
  Same as: C00794
  Therapeutic category: 2519 7990
  ATC code: A06AD18 A06AG07 B05CX02 V04CC01
  Product: D00096<JP/US>
  Product (mixture): D04271<JP/US>

Cross-references
  CAS: 50-70-4
  PubChem: 7847164
  PDB-CCD: SOR[PDBj]
  LigandBox: D00096
  NIKKAJI: J2.299C
